Organism: Pseudarthrobacter chlorophenolicus (strain ATCC 700700 / DSM 12829 / CIP 107037 / JCM 12360 / KCTC 9906 / NCIMB 13794 / A6) (Arthrobacter chlorophenolicus)

Member: Bifunctional protein GlmU, gene glmU (Achl_1287), UniProt B8HFD9, EC 2.7.7.23, 2.3.1.157
  alpha-D-glucosamine 1-phosphate + acetyl-CoA = N-acetyl-alpha-D-glucosamine 1-phosphate + CoA + H(+) [RHEA:13725]
  N-acetyl-alpha-D-glucosamine 1-phosphate + UTP + H(+) = UDP-N-acetyl-alpha-D-glucosamine + diphosphate [RHEA:13509]
  Cofactors: Mg(2+)
  Location: Cytoplasm
  Evidence for the pathway: by sequence model

Pathway: LPS lipid A biosynthesis (bacterial outer membrane biogenesis) in Pseudarthrobacter chlorophenolicus (strain ATCC 700700 / DSM 12829 / CIP 107037 / JCM 12360 / KCTC 9906 / NCIMB 13794 / A6) (Arthrobacter chlorophenolicus).
